Organism: Brucella anthropi (strain ATCC 49188 / DSM 6882 / CCUG 24695 / JCM 21032 / LMG 3331 / NBRC 15819 / NCTC 12168 / Alc 37) (Ochrobactrum anthropi)

Member: 7-cyano-7-deazaguanine synthase, gene queC (Oant_1010), UniProt A6WXM7, EC 6.3.4.20
  7-carboxy-7-carbaguanine + NH4(+) + 2 ATP => 7-cyano-7-carbaguanine + 2 AMP + 2 diphosphate + 2 H(+) [RHEA:27982]
  7-carboxy-7-carbaguanine + ATP + H(+) => 7-carboxyadenylyl-7-carbaguanine + diphosphate [RHEA:85175]
  7-carboxyadenylyl-7-carbaguanine + NH4(+) => 7-amido-7-carbaguanine + AMP + 2 H(+) [RHEA:85179]
  7-amido-7-carbaguanine + ATP => 7-iminomethyladenylyl-7-carbaguanine + diphosphate [RHEA:85183]
  7-iminomethyladenylyl-7-carbaguanine => 7-cyano-7-carbaguanine + AMP + H(+) [RHEA:85187]
  Cofactors: Zn(2+)
  Evidence for the pathway: by sequence model

Pathway: 7-cyano-7-deazaguanine biosynthesis (purine metabolism) in Brucella anthropi (strain ATCC 49188 / DSM 6882 / CCUG 24695 / JCM 21032 / LMG 3331 / NBRC 15819 / NCTC 12168 / Alc 37) (Ochrobactrum anthropi).
